Nfil3: innate immunity interactions
Curated in InnateDB. Organism: Mus musculus.

- Nfil3 physically associates with Tox promoter (physical association). chromatin immunoprecipitation assay, T cell, T-cell lymphoma cell, PMID 25310240